Curated chemical-gene interactions, Comparative Toxicogenomics Database
Organism: Rattus norvegicus

Effects on cell and tissue processes:
- [1,2-bis(2,4,6-tribromophenoxy)ethane affects cellular metabolic process] which results in increased abundance of the compound, in Serum (PMID 38969211)

Compound: 2-hydroxypentanoic acid (MeSH C074189)
